2-phosphono-formylglycerate (cpd23073) in ModelSEED biochemistry

formula C4H4O8P, charge -3, mass 214.0; SMILES O=C([O-])C(CO)OP(=O)([O-])C(=O)[O-]; InChIKey PZKDRLLCIDQYJT-UHFFFAOYSA-K

MetaCyc CPD-11738

Formed in:
- H2O + 3-Phosphoglycerate + Phosphonoformyl-CMP <=> Phosphate + CMP + H+ + 2-phosphono-formylglycerate (rxn21146)
Consumed in:
- 2-phosphono-formylglycerate <=> H2O + Carboxyphosphonoenolpyruvate (rxn21142)